Peptidoglycan recycling in Bacillus cereus (strain ATCC 14579 / DSM 31 / CCUG 7414 / JCM 2152 / NBRC 15305 / NCIMB 9373 / NCTC 2599 / NRRL B-3711)

Class: Cell wall biogenesis

Member: Anhydro-N-acetylmuramic acid kinase, gene anmK (BC_2396), UniProt Q81DH0, EC 2.7.1.170
  1,6-anhydro-N-acetyl-beta-muramate + ATP + H2O = N-acetyl-D-muramate 6-phosphate + ADP + H(+) [RHEA:24952]
  Evidence for the pathway: by sequence model
